MNXR191155: Cytochrome P450 27

Reaction: 3alpha,7alpha-dihydroxy-5beta-cholestan-26-oic acid + NADP(+) + H2O = (25R)-3alpha,7alpha-dihydroxy-5beta-cholestan-26-al + H(+) + O2 + NADPH
Mass and charge balanced.
Compounds:
- 3alpha,7alpha-dihydroxy-5beta-cholestan-26-oic acid (MNXM1107208; chebi:16577), C27H46O4, charge 0, SMILES CC(CCC[C@@H](C)[C@H]1CC[C@H]2[C@@H]3[C@H](O)C[C@@H]4C[C@H](O)CC[C@]4(C)[C@H]3CC[C@]12C)C(=O)O
- NADP(+) (MNXM5; chebi:58349), C21H25N7O17P3, charge -3, SMILES NC(=O)C1=CC=C[N+]([C@@H]2O[C@H](COP(=O)([O-])OP(=O)([O-])OC[C@H]3O[C@@H](N4C=NC5=C4N=CN=C5N)[C@H](OP(=O)([O-])[O-])[C@@H]3O)[C@@H](O)[C@H]2O)=C1
- H2O (WATER; mnx:WATER), H2O, charge 0, SMILES [H]O[H]
- (25R)-3alpha,7alpha-dihydroxy-5beta-cholestan-26-al (MNXM1174; metacycM:CPD-10587), C27H46O3, charge 0, SMILES C[C@H](CCC[C@@H](C)C=O)[C@H]1CC[C@H]2[C@@H]3[C@H](O)C[C@@H]4C[C@H](O)CC[C@]4(C)[C@H]3CC[C@]12C
- H(+) (MNXM1; mnx:PROTON), H, charge 1, SMILES [H+]
- O2 (MNXM735438; chebi:15379), O2, charge 0, SMILES O=O
- NADPH (MNXM738702; chebi:57783), C21H26N7O17P3, charge -4, SMILES NC(=O)C1=CN([C@@H]2O[C@H](COP(=O)([O-])OP(=O)([O-])OC[C@H]3O[C@@H](N4C=NC5=C4N=CN=C5N)[C@H](OP(=O)([O-])[O-])[C@@H]3O)[C@@H](O)[C@H]2O)C=CC1
EC numbers: 1.14.13.15 (Transferred entry: 1.14.15.15)

The same reaction in each source database:
- BiGG P45027A16m (Cytochrome P450 27): H2O H2O + Nicotinamide adenine dinucleotide phosphate + 3alpha,7alpha-Dihydroxy-5beta-cholestanate = Nicotinamide adenine dinucleotide phosphate - reduced + O2 O2 + 3alpha,7alpha-Dihydroxy-5beta-cholestan-26-al
